Reaction: NAD+ + (-)-Dihydroshikimate <-> NADH + H+ + (-)t-4,c-5-Dihydroxy-3-oxocyclohexane-c-1-caboxylate (SABIO-RK)

Lactobacillus plantarum: hydroxycyclohexanecarboxylate dehydrogenase (EC 1.1.1.166). Source: A new nicotinamide-adenine dinucleotide-dependent hydroaromatic dehydrogenase of Lactobacillus plantarum and its role in formation of (minus)t-3,t-4-dihydroxycyclohexane-c-1-carboxylate (PMID 4375976).
  (-)-Dihydroshikimate + NAD+ => H+ + (-)t-4,c-5-Dihydroxy-3-oxocyclohexane-c-1-caboxylate + NADH; pH 10, 25 °C; concentration((-)-Dihydroshikimate) 0.0125 M, concentration(NAD+) 0.00125 M, Km((-)-Dihydroshikimate) 0.00052 M, Km(NAD+) 0.00034 M